Automatic matches of the figure's words to Homo sapiens gene names (unchecked): PDGFRA, FRS2, DPP4, FGF17, FGFR1, FGFR2, VGF, GRB2, PTEN

Caption: Systemic representation of DPP4 inhibitor downregulating FGF17and PDGF Prostate cancer progression via PI3K/AKT pathway
Paper: Integrative genomic analysis identifies DPP4 inhibition as a modulator of FGF17 and PDGFRA downregulation and PI3K/Akt pathway suppression leading to apoptosis. Kiran Kumar Chitluri, et al. Front Pharmacol. 2025;16(NA). PMC12321844, F14
Pathway figure: Integrative genomic analysis identifies DPP4 inhibition as a modulator of FGF17 and PDGFRA downregulation and PI3K/Akt pathway suppression leading to apoptosis
